Reaction: ethanolamine (MNXM218) + 24:0-18:3-PS (MNXM32638) = 1-tetracosanoyl-2-(9Z,12Z,15Z-octadecatrienoyl)-sn-glycero-3-phosphoethanolamine (MNXM32637) + L-serine (MNXM737787)
Mass and charge balanced.
Compounds:
- ethanolamine (MNXM218; chebi:57603), C2H8NO, charge 1, SMILES [NH3+]CCO
- 24:0-18:3-PS (MNXM32638; chebi:191371), C48H87NO10P, charge -1, SMILES CC/C=C\C/C=C\C/C=C\CCCCCCCC(=O)O[C@H](COC(=O)CCCCCCCCCCCCCCCCCCCCCCC)COP(=O)([O-])OC[C@H]([NH3+])C(=O)[O-]
- 1-tetracosanoyl-2-(9Z,12Z,15Z-octadecatrienoyl)-sn-glycero-3-phosphoethanolamine (MNXM32637; slm:000036313), C47H88NO8P, charge 0, SMILES CC/C=C\C/C=C\C/C=C\CCCCCCCC(=O)O[C@H](COC(=O)CCCCCCCCCCCCCCCCCCCCCCC)COP(=O)([O-])OCC[NH3+]
- L-serine (MNXM737787; chebi:33384), C3H7NO3, charge 0, SMILES [NH3+][C@@H](CO)C(=O)[O-]

The same reaction in each source database:
- ModelSEED: L-Serine + 1-24:0-2-18:3-phosphatidylethanolamine = Aminoethanol + 1-24:0-2-18:3-phosphatidylserine

Names: L-serine-phosphatidylethanolamine phosphatidyltransferase; L-1-phosphatidylethanolamine:L-serine phosphatidyltransferase; PTDSS2 (gene name); RXN-1382.c.metaexp.CPD-8393_CPD-8410; phosphatidylserine synthase 2; serine-exchange enzyme II; RXN-1382.e.metaexp.CPD-8393_CPD-8410
EC numbers: 2.7.8.29 (L-serine-phosphatidylethanolamine phosphatidyltransferase)
Source identifiers: ModelSEED rxn23696, ModelSEED rxn37214
MetaNetX MNXR176709
